Reaction: H2O + Monoacetylphloroglucinol <-> Acetate + Phloroglucinol (SABIO-RK)

Mycobacterium abscessus: phloretin hydrolase (EC 3.7.1.4), MAB_4487c (B1MK49). Source: Discovery and structural analysis of a phloretin hydrolase from the opportunistic human pathogen Mycobacterium abscessus (PMID 30784195).
  - H2O + Monoacetylphloroglucinol => Acetate + Phloroglucinol; rate law Michaelis-Menten; recombinant; 25 °C; concentration(unknown compound) 1e-05 M, kcat 49.6 s^-1, Km(Monoacetylphloroglucinol) 0.00259 M
  - H2O + Monoacetylphloroglucinol => Phloroglucinol + Acetate; inhibited by 2,4-Diacetylphloroglucinol; rate law Competitive inhibition; recombinant; 25 °C; concentration(unknown compound) 1e-05 M, Ki(2,4-Diacetylphloroglucinol) 4.53e-05 M